TLE6 (TLE family member 6, subcortical maternal complex member)
Homo sapiens, CollecTRI2

Regulator class: transcription cofactor
Content: signed links from curated resources and from text mining of abstracts (ExTRI2); counts in brackets are statements of an increase or a decrease

Activated targets (1):
- HEPH (hephaestin): ExTRI2; PMID 31575650

Repressed targets (1):
- FOXG1 (forkhead box G1): ExTRI2 (1 up, 1 down); PMID 16314515, 32395201
